A drug

Properties:
  Formula: C21H28BrFO2
  Exact mass: 410.1257
  Mol weight: 411.35

Efficacy:
  Contraceptive

This drug is Haloprogesterone (USAN/INN).
KEGG drug D04414

Comment:
  Progestin

Cross-references:
  CAS: 3538-57-6
  PubChem: 47206292
  LigandBox: D04414
  NIKKAJI: J7.958H
